USH1D/F, CDH23/PCDH15, DIGENIC
Organism: Homo sapiens
Source: DisGeNet, disease

Members (2):
1. CDH23, PCDH15